Drug: Cloxacillin benzathine (USP)
KEGG drug D03571

Properties
Formula: (C19H18ClN3O5S)2. C16H20N2
Exact mass: 1110.2938
Mol weight: 1112.11

Efficacy
Antibacterial, Cell wall biosynthesis inhibitor

Targets
penicillin binding protein

Pathways of the targets
Peptidoglycan biosynthesis (ko00550)

Interactions
Drug interaction

Class
Antibacterial
DG01710  beta-Lactam antibiotic
DG01713  Penicillin skeleton group
DG01480  Penicillin
DG01779  beta-Lactamase resistant penicillin

Classification
Anatomical Therapeutic Chemical (ATC) classification > J ANTIINFECTIVES FOR SYSTEMIC USE > J01 ANTIBACTERIALS FOR SYSTEMIC USE > J01C BETA-LACTAM ANTIBACTERIALS, PENICILLINS > J01CF Beta-lactamase resistant penicillins > J01CF02 Cloxacillin
Drug groups > Antibacterial > DG01710  beta-Lactam antibiotic > DG01713  Penicillin skeleton group > DG01480  Penicillin > DG00541  Cloxacillin
Drug groups > Antibacterial > DG01779  beta-Lactamase resistant penicillin > DG00541  Cloxacillin
Antimicrobials > Antibacterials > Cell wall biosynthesis inhibitor, beta-lactam > beta-Lactamase resistant penicillin

Comment
ATC code: J01CF02
Chemical structure group: DG00541

Cross-references
CAS: 23736-58-5
PubChem: 17397687
LigandBox: D03571
NIKKAJI: J369.149G
